Reaction: PMF [side 1] + N-acetyl-beta-D-glucosamine [side 1] = PMF [side 2] + N-acetyl-beta-D-glucosamine [side 2]
Mass and charge balanced. Transport between compartments.

The same reaction in each source database:
- ModelSEED: H+ [outside] + N-Acetyl-beta-D-glucosamine [outside] = H+ [inside] + N-Acetyl-beta-D-glucosamine [inside]

Names: TRANS-RXNAVI-26524.ce.brachyexp.N-ACETYL-D-GLUCOSAMINE_N-ACETYL-D-GLUCOSAMINE

Source identifiers: ModelSEED rxn29658
MetaNetX MNXR178941
